Enzyme: Transferred to 1.14.14.16
EC 1.14.99.10
Class: Oxidoreductases > Acting on paired donors, with incorporation or reduction of molecular oxygen > Miscellaneous

[Comment]
- Transferred entry: steroid 21-monooxygenase. Now EC 1.14.14.16, steroid 21-monooxygenase

[History]
- EC 1.14.99.10 created 1961 as EC 1.99.1.11, transferred 1965 to EC 1.14.1.8, transferred 1972 to EC 1.14.99.10, modified 2013, deleted 2015
